# rtt109

Organism: Schizosaccharomyces pombe
Source: Gene Ontology annotations (PomBase)

Targets (3):
- hht1 (SPAC1834.04), histone H3 h3.1: target of histone H3K56 acetyltransferase activity, direct assay, PMID 17369611
- hht3 (SPBC1105.11c), histone H3 h3.3: target of histone H3K56 acetyltransferase activity, direct assay, PMID 17369611
- hht2 (SPBC8D2.04), histone H3 h3.2: target of histone H3K56 acetyltransferase activity, direct assay, PMID 17369611

Regulator gene: SPBC342.06c, histone lysine acetyltransferase Rtt109
